# large subunit ribosomal protein L22
KEGG ortholog K02890
Symbol: RP-L22, MRPL22, rplV

Pathways:
* Ribosome (map03010)

Functional classification:
* KEGG Orthology (KO) > Brite Hierarchies > Protein families: genetic information processing > Ribosome
* Ribosome > Ribosomal proteins > Mitochondria/ Chloroplast > Large subunit
* Ribosome > Ribosomal proteins > Bacteria > Large subunit
* Ribosome > Ribosomal proteins > Archaea > Large subunit
* Ribosomal proteins [br01610.html] > Ribosomal proteins in prokaryotes and eukaryotes

Genes in model organisms:
* Homo sapiens (human): MRPL22
* Mus musculus (house mouse): Mrpl22
* Drosophila melanogaster (fruit fly): mRpL22
* Caenorhabditis elegans (nematode): mrpl-22
* Arabidopsis thaliana (thale cress): AT1G52370, AT4G28360, rpl22
* Escherichia coli K-12 MG1655: rplV
* Bacillus subtilis subsp. subtilis 168: rplV
* Rattus norvegicus (rat): Mrpl22
* Danio rerio (zebrafish): mrpl22
* Oryza sativa japonica (Japanese rice): rpl22, 4326653
* Mycobacterium tuberculosis H37Rv: rplV
* Pseudomonas aeruginosa PAO1: rplV
* Synechocystis sp. PCC 6803: rpl22

Cross-references:
* COG: COG0091
* GO: 0005762 0022625

References:
* Diner EJ and Hayes CS. Recombineering reveals a diverse collection of ribosomal proteins L4 and L22 that confer resistance to macrolide antibiotics. J Mol Biol 386:300-15 (2009) doi:10.1016/j.jmb.2008.12.064
